# Fabp7, fatty acid binding protein 7, brain (Rattus norvegicus)

Lipid-related gene in the LIPID MAPS Proteome Database (LMP012753). Gene ID 80841. UniProt P55051.

Alternate names: fatty acid-binding protein, brain; BLBP; B-FABP; brain lipid-binding protein; fatty acid-binding protein 7; brain-type fatty acid-binding protein;
Map Location: 20q11
Summary: Brain-type fatty acid-binding protein; may bind docosahexaenoic acid (DHA) as a ligand; may play important role in CNS development [RGD, Feb 2006]
Function: B-FABP could be involved in the transport of a so far unknown hydrophobic ligand with potential morphogenic activity during CNS development. It is required for the establishment of the radial glial fiber system in developing brain, a system that is necessary for the migration of immature neurons to establish cortical layers.
Similarity: Belongs to the calycin superfamily. Fatty-acid binding protein (FABP) family
Subcellular Location: Cytoplasm.
Tissue Specificity: Expressed in brain and other neural tissues.
KEGG pathways: PPAR signaling pathway
GO function: fatty acid binding (TAS); transporter activity (IEA)
GO process: cell proliferation in forebrain (IEA); epithelial cell proliferation (IMP); neurogenesis (IEA); prepulse inhibition (IEA)
GO component: cell projection (IEA); cytoplasm (IDA); neuronal cell body (IEA); nucleus (IDA)
Domains: Calycin; Calycin-like; Cytosolic fatty-acid binding; Lipocalin/cytosolic fatty-acid binding domain